Regulon: Daci_0595 regulon
Species: Delftia acidovorans SPH-1
Database: RegPrecise 3
Biological process: Metabolite transport
Regulator family: GntR/MocR
Regulator locus tag: Daci_0595, Daci_3668
Regulog: Daci_0595 - Comamonadaceae
Regulator type: Transcription factor
Size: 3 genes in 2 operons
Method: comparative genomics reconstruction; positions are relative to the first gene's start codon

Regulated operons:
Operon PF01810
  Site: CAAGTGTCAGG-(10)-CAGGCCAGTTG-(15)-AAAGTGTACTG-(0)-CTACTGTACCG at -142 (score 18)
  PF01810 (Daci_3667): Transporter, LysE family
Operon PF01810-COG1167
  Site: TCACTGTATCG-(10)-CAATACAGAAC-(15)-CAACTGTATTG-(0)-GCACTGTACAG at -175 (score 15.5)
  PF01810 (Daci_0594): Transporter, LysE family
  COG1167 (Daci_0593): Aspartate aminotransferase (AspB-4) (EC 2.6.1.1)
